Pathway figure: Labeling map depicting integration of purine metabolism (a) and hexosamine biosynthetic pathway (b)
Paper: Purine Metabolism and Hexosamine Biosynthetic Pathway Abnormalities in Diarrheal Weaned Piglets Identified Using Metabolomics. Mingyu Wang, et al. Animals (Basel). 2024 Feb;14(3). PMC10854586, F7

Caption: Labeling map depicting integration of purine metabolism (a) and hexosamine biosynthetic pathway (b). Significantly increased metabolites in urine of diarrheal weaned piglets are indicated by red text, and marginally increased metabolites are indicated in orange. PRPP, Phosphoribosyl pyrophosphate; IMP, Inosine Monophosphate; Glc, Glucose; GlcN, Glucosamine; GlcNAc, N-Acetylglucosamine; ManNAc, N-Acetylmannosamine; Fruc, Fructose
